Curated chemical-gene interactions, Comparative Toxicogenomics Database
Organism: Homo sapiens

Interactions in context:
- the compound inhibits the reaction [HMGB1 protein results in increased activity of RELA protein modified form] (PMID 23146691)
- the compound inhibits the reaction [HMGB1 protein results in increased expression of TNF protein] (PMID 23146691)
- the compound inhibits the reaction [lipopolysaccharide, Escherichia coli O111 B4 results in increased secretion of HMGB1 protein] (PMID 23146691)

Effects on cell and tissue processes:
- the compound inhibits the reaction [HMGB1 protein affects positive regulation of inflammatory response], in Human Umbilical Vein Endothelial Cells (PMID 23146691)
- the compound inhibits the reaction [HMGB1 protein affects positive regulation of NF-kappaB transcription factor activity], in Human Umbilical Vein Endothelial Cells (PMID 23146691)
- the compound inhibits the reaction [HMGB1 protein affects positive regulation of tumor necrosis factor production], in Human Umbilical Vein Endothelial Cells (PMID 23146691)

Compound: emodin-6-O-glucoside (MeSH C583240)
